pyrimidine ribonucleosides salvage II

Organism: Arabidopsis thaliana
Source: AraCyc 15.0

Identifier: PWY-6556
Pathway class: Pyrimidine Nucleotide Salvage; Pyrimidine Ribonucleoside Degradation
Linked pathways: uracil -> uracil degradation I (reductive)
Evidence: experimental
References: PMID 16669783, 19293370

Summary:
In plants, the pyrimidine nucleoside cytidine is first deaminated by cytidine deaminase to uridine [PMID 10024464, 10469156]. Uridine, also a pyrimidine nucleoside, is hydrolyzed by uridine nucleosidase to free the pyrimidine base uracil by removal of the sugar ribose group [PMID 19293370]. Both uracil and uridine can be scavenged to pyrimidine nucleotide via a salvage pathway. Alternatively, uracil can be further degraded to beta-alanine by releasing NH3 and CO2 in a three step reductive pathway (uracil degradation II (reductive)). Beta-alanine is a precursor of pentothenate and coenzyme A. 

In contrast, in E. coli and mammals, uridine is converted by uridine phosphorylase to the free uracil base and a phosphorylated ribose (pyrimidine ribonucleosides degradation I).

Reaction steps:
1. H+ + H2O + cytidine => uridine + ammonium (EC 3.5.4.5; CYTIDEAM2-RXN)
   enzyme: cytidine deaminase, encoded by AT4G29630.1, AT4G29570.1, AT4G29650.1, AT4G29640.1, AT4G29580.2, AT4G29600.1, AT4G29610.1, AT4G29620.1; evidence: computational
   enzyme: cytidine deaminase, encoded by AT2G19570.1; inhibited by ammonium (competitive), uridine (competitive), o-phenanthroline; Km cytidine 250 µM; evidence: experimental, PMID 10469156
   enzyme: cytidine deaminase, encoded by AT2G19570.1; evidence: experimental, PMID 10024464
2. uridine + H2O => D-ribofuranose + uracil (EC 3.2.2.3; URIDINE-NUCLEOSIDASE-RXN)
   enzyme: uridine nucleosidase, encoded by URH1 (AT2G36310.1); evidence: experimental, PMID 19293370
   enzyme: uridine ribohydrolase, encoded by URH1 (AT2G36310.1); Km uridine 800 µM; evidence: experimental, PMID 19293370, 21235647

Genes (10): AT4G29630, AT4G29570, AT4G29650, AT4G29640, CDA1, AT4G29580, AT4G29600, AT4G29610, AT4G29620, URH1
